TNFAIP6: innate immunity interactions
Curated in InnateDB. Organism: Homo sapiens.

- Complex of 103 interactors (physical association). anti bait coimmunoprecipitation, peripheral blood, PMID 22278372